Organism: Homo sapiens
Category: Drug Action

Summary:
Argatroban is a univalent direct thrombin inhibitor, which means that it binds directly to the active site of thrombin, preventing it from catalyzing the activation of coagulation factors V, XIII and fibrinogen. The drug is injected intravenously, where it can bind any thrombin within the blood stream. This direct binding prevents any other molecules from using thrombin as an enzyme. It prevents catalyzation of factor V to factor Va, which would form the prothrombinase complex and create more thrombin. It also prevents the catalysis fibrinogen or factor I to fibrin, which then polymerizes to form the blood clot. The lack of useable thrombin also prevents the catalysis of factor XIII to factor XIIIa, which is necessary to crosslink the polymerized fibrin to form a water insoluble clot.

Proteins:
Coagulation factor V (F5, P12259); Coagulation factor XIII A chain (F13A1, P00488); Coagulation factor XIII B chain (F13B, P05160); Fibrinogen alpha chain (FGA, P02671); Fibrinogen beta chain (FGB, P02675); Fibrinogen gamma chain (FGG, P02679)

Compounds and other labels in the diagram:
Activation; Argatroban; Calcium

References:
PMID 16148288, PMID 10226408, PMID 10353669, PMID 10362188, PMID 10608016, PMID 10608050, PMID 11752352

Pathway: Argatroban Action (PW122447)